Disrupted binding, laminin-beta1-integrin receptors with laminin
Key event 2110, AOP-Wiki

Level of organisation: Molecular

Part of:
- Binding to the extracellular protein laminin leading to decreased cognitive function (AOP 486, as key event)